POC1B-GALNT4 (Homo sapiens): relations recorded in Comparative Toxicogenomics Database

POC1B-GALNT4 is affected by 2,2',4,4'-Tetrabromodiphenyl ether [PMID 31326446]; urethane [PMID 28818685]; valproic acid [PMID 28001369].